YOR283W (SGD:S000005809)
Organism: Saccharomyces cerevisiae S288C
Type: Gene Ontology causal activity model

Annotated activities:
- YOR283W acts in dephosphorylation [direct assay: PMID 19753119]
- YOR283W has phosphatase activity [direct assay: PMID 19753119]
Other statements:
- YOR283W (located in cytoplasm) [high throughput direct assay: PMID 14562095]
- YOR283W (located in nucleus) [high throughput direct assay: PMID 14562095]